7,8-dihydropterin (cpd26300) in ModelSEED biochemistry

formula C6H7N5O, charge 0, mass 165.0; SMILES Nc1nc2c(c(=O)[nH]1)NCC=N2; InChIKey VGRFPDMEOHGQCZ-UHFFFAOYSA-N

Synonyms: H2-pterin; dihydropterin

MetaCyc CPD0-1718

Consumed in:
- Pyrimidodiazepine + 7,8-dihydropterin <=> H2O + drosopterin (rxn41599)
- 7,8-dihydropterin => 6-Pyruvoyltetrahydropterin (rxn45027)
- O2 + 7,8-dihydropterin => H2O2 + Pterin (rxn45512)
- H2O + 7,8-dihydropterin => NH3 + 7,8-dihydrolumazine (rxn47248)